Pathway: N-acetylmuramate degradation
Organism: Bacteroides fragilis (strain YCH46)

Class: Amino-sugar metabolism

Member: N-acetylmuramic acid 6-phosphate etherase, gene murQ (BF0426), UniProt Q64ZA1, EC 4.2.1.126
  N-acetyl-D-muramate 6-phosphate + H2O = N-acetyl-D-glucosamine 6-phosphate + (R)-lactate [RHEA:26410]
  Evidence for the pathway: by sequence model
